Organism: Pseudomonas syringae pv. syringae (strain B728a)

Sub-pathway: L-arginine from L-ornithine and carbamoyl phosphate
Step 2 of 3: Argininosuccinate synthase, gene argG (Psyr_3892), UniProt Q4ZPK0, EC 6.3.4.5
  L-citrulline + L-aspartate + ATP = 2-(N(omega)-L-arginino)succinate + AMP + diphosphate + H(+) [RHEA:10932]
  Location: Cytoplasm
  Evidence for the pathway: by sequence model
Step 3 of 3: Argininosuccinate lyase, gene argH (Psyr_0065), UniProt Q500N3, EC 4.3.2.1
  2-(N(omega)-L-arginino)succinate = fumarate + L-arginine [RHEA:24020]
  Location: Cytoplasm
  Evidence for the pathway: by sequence model

Sub-pathway: L-ornithine and N-acetyl-L-glutamate from L-glutamate and N(2)-acetyl-L-ornithine (cyclic)
Step 1 of 1: Arginine biosynthesis bifunctional protein ArgJ, gene argJ (Psyr_4093), UniProt Q4ZNZ9, EC 2.3.1.35, 2.3.1.1
  N(2)-acetyl-L-ornithine + L-glutamate = N-acetyl-L-glutamate + L-ornithine [RHEA:15349]
  L-glutamate + acetyl-CoA = N-acetyl-L-glutamate + CoA + H(+) [RHEA:24292]
  Location: Cytoplasm
  Function: Catalyzes two activities which are involved in the cyclic version of arginine biosynthesis: the synthesis of N-acetylglutamate from glutamate and acetyl-CoA as the acetyl donor, and of ornithine by transacetylation between N(2)-acetylornithine and glutamate.
  Evidence for the pathway: by sequence model

Sub-pathway: N(2)-acetyl-L-ornithine from L-glutamate
Step 1 of 4: Amino-acid acetyltransferase, gene argA (Psyr_0254), UniProt Q4ZZU5, EC 2.3.1.1
  L-glutamate + acetyl-CoA = N-acetyl-L-glutamate + CoA + H(+) [RHEA:24292]
  Location: Cytoplasm
  Evidence for the pathway: by sequence model
Step 1 of 4: Arginine biosynthesis bifunctional protein ArgJ, gene argJ (Psyr_4093), UniProt Q4ZNZ9, EC 2.3.1.35, 2.3.1.1
  N(2)-acetyl-L-ornithine + L-glutamate = N-acetyl-L-glutamate + L-ornithine [RHEA:15349]
  L-glutamate + acetyl-CoA = N-acetyl-L-glutamate + CoA + H(+) [RHEA:24292]
  Location: Cytoplasm
  Evidence for the pathway: by sequence model
Step 2 of 4: Acetylglutamate kinase, gene argB (Psyr_0218), UniProt Q4ZZY1, EC 2.7.2.8
  N-acetyl-L-glutamate + ATP = N-acetyl-L-glutamyl 5-phosphate + ADP [RHEA:14629]
  Location: Cytoplasm
  Evidence for the pathway: by sequence model
Step 3 of 4: N-acetyl-gamma-glutamyl-phosphate reductase, gene argC (Psyr_4569), UniProt Q4ZMM3, EC 1.2.1.38
  N-acetyl-L-glutamate 5-semialdehyde + phosphate + NADP(+) = N-acetyl-L-glutamyl 5-phosphate + NADPH + H(+) [RHEA:21588]
  Location: Cytoplasm
  Function: Catalyzes the NADPH-dependent reduction of N-acetyl-5-glutamyl phosphate to yield N-acetyl-L-glutamate 5-semialdehyde.
  Evidence for the pathway: by sequence model

Pathway: L-arginine biosynthesis (amino-acid biosynthesis) in Pseudomonas syringae pv. syringae (strain B728a).
